Organism: Mus musculus

Ligands in cell-cell communication lists:
- Amh (Anti-Muellerian hormone): listed by LIANA mouse consensus

Receptor: Acvr1+Amhr2